A biochemical reaction

Equation
2,4-Dioxotetrahydropyrimidine D-ribonucleotide + Diphosphate <=> 5,6-Dihydrouracil + 5-Phospho-alpha-D-ribose 1-diphosphate

Compounds
Diphosphate (C00013, H4P2O7)
5-Phospho-alpha-D-ribose 1-diphosphate (C00119, C5H13O14P3)
5,6-Dihydrouracil (C00429, C4H6N2O2)
2,4-Dioxotetrahydropyrimidine D-ribonucleotide (C04639, C9H15N2O9P)

Substrate-product pairs
5,6-Dihydrouracil / 2,4-Dioxotetrahydropyrimidine D-ribonucleotide (RC01132)

Name of this reaction: 2,4-dioxotetrahydropyrimidine-nucleotide:pyrophosphate phospho-alpha-D-ribosyltransferase
KEGG reaction R04346

Enzymes
dioxotetrahydropyrimidine phosphoribosyltransferase (EC 2.4.2.20)

Cross-references
RHEA: 10235
